sialic acid binding Ig-like lectin 6
KEGG ortholog K06738
Symbol: SIGLEC6, CD327

## Functional classification
KEGG Orthology (KO) > Brite Hierarchies > Protein families: signaling and cellular processes > CD molecules
KEGG Orthology (KO) > Brite Hierarchies > Protein families: signaling and cellular processes > Lectins
CD molecules > Proteins
Lectins > I-type lectins (Siglecs)

## Genes in model organisms
Homo sapiens (human): SIGLEC6

## References
Takei Y et al. Molecular cloning of a novel gene similar to myeloid antigen CD33 and its specific expression in placenta. Cytogenet Cell Genet 78:295-300 (1997) PMID:9465907
Rumer KK et al. Siglec-6 is expressed in gestational trophoblastic disease and affects proliferation, apoptosis and invasion. Endocr Relat Cancer 19:827-40 (2012) doi:10.1530/ERC-11-0379
